EC 6.3.2.43: [amino-group carrier protein]--L-2-aminoadipate ligase

Other names: AAA--LysW ligase; alpha-aminoadipate-lysW ligase
Class: Ligases (EC 6.-.-.-) > Forming carbon-nitrogen bonds (EC 6.3.-.-) > Acid--amino-acid ligases (peptide synthases) (EC 6.3.2.-)
Reaction catalysed:
- [amino-group carrier protein]-C-terminal-L-glutamate + L-2-aminoadipate + ATP = [amino-group carrier protein]-C-terminal-N-(1,4-dicarboxybutan-1-yl)-L-glutamine + ADP + phosphate + H(+)
Rhea reactions: [amino-group carrier protein]-C-terminal-L-glutamate + L-2-aminoadipate + ATP = [amino-group carrier protein]-C-terminal-N-(1,4-dicarboxybutan-1-yl)-L-glutamine + ADP + phosphate + H(+) (RHEA:41940)
Comments:
- The enzymes from the thermophilic bacterium Thermus thermophilus and the thermophilic archaea Sulfolobus acidocaldarius and Sulfolobus tokodaii protect the amino group of L-2-aminoadipate by conjugation to the carrier protein LysW.
- This reaction is part of the lysine biosynthesis pathway in these organisms.
- Formerly EC 6.3.2.n4.
Cofactors recorded on its proteins: Mg(2+) (4)
Pathways recorded on its proteins:
- Amino-acid biosynthesis; L-lysine biosynthesis via AAA pathway; L-lysine from L-alpha-aminoadipate (Thermus route) (4)

Swiss-Prot proteins (4 in 4 organisms):
- Saccharolobus solfataricus (strain ATCC 35092 / DSM 1617 / JCM 11322 / P2) (Sulfolobus solfataricus): lysX (Q7SI95)
- Sulfolobus acidocaldarius (strain ATCC 33909 / DSM 639 / JCM 8929 / NBRC 15157 / NCIMB 11770): lysX (Q4JAP9)
- Sulfurisphaera tokodaii (strain DSM 16993 / JCM 10545 / NBRC 100140 / 7) (Sulfolobus tokodaii): lysX (Q976J9)
- Thermus thermophilus (strain ATCC 27634 / DSM 579 / HB8): lysX (Q5SH23)
